Organism: Xylella fastidiosa (strain Temecula1 / ATCC 700964)

Sub-pathway: lipid IV(A) from (3R)-3-hydroxytetradecanoyl-[acyl-carrier-protein] and UDP-N-acetyl-alpha-D-glucosamine
Step 1 of 6: Acyl-[acyl-carrier-protein]--UDP-N-acetylglucosamine O-acyltransferase, gene lpxA (PD_0323), UniProt Q87EI4, EC 2.3.1.129
  a (3R)-hydroxyacyl-[ACP] + UDP-N-acetyl-alpha-D-glucosamine = a UDP-3-O-[(3R)-3-hydroxyacyl]-N-acetyl-alpha-D-glucosamine + holo-[ACP] [RHEA:67812]
  Location: Cytoplasm
  Evidence for the pathway: by sequence model
Step 2 of 6: UDP-3-O-acyl-N-acetylglucosamine deacetylase, gene lpxC (PD_1860), UniProt Q87AG5, EC 3.5.1.108
  a UDP-3-O-[(3R)-3-hydroxyacyl]-N-acetyl-alpha-D-glucosamine + H2O = a UDP-3-O-[(3R)-3-hydroxyacyl]-alpha-D-glucosamine + acetate [RHEA:67816]
  Cofactors: Zn(2+)
  Evidence for the pathway: by sequence model
Step 4 of 6: UDP-2,3-diacylglucosamine hydrolase, gene lpxH (PD_1965), UniProt Q87A66, EC 3.6.1.54
  UDP-2-N,3-O-bis[(3R)-3-hydroxytetradecanoyl]-alpha-D-glucosamine + H2O = 2-N,3-O-bis[(3R)-3-hydroxytetradecanoyl]-alpha-D-glucosaminyl 1-phosphate + UMP + 2 H(+) [RHEA:25213]
  Cofactors: Mn(2+)
  Location: Cell inner membrane; Peripheral membrane protein; Cytoplasmic side
  Function: Hydrolyzes the pyrophosphate bond of UDP-2,3-diacylglucosamine to yield 2,3-diacylglucosamine 1-phosphate (lipid X) and UMP by catalyzing the attack of water at the alpha-P atom. Involved in the biosynthesis of lipid A, a phosphorylated glycolipid that anchors the lipopolysaccharide to the outer membrane of the cell.
  Evidence for the pathway: by sequence model
Step 6 of 6: Tetraacyldisaccharide 4'-kinase, gene lpxK (PD_0362), UniProt Q87EE9, EC 2.7.1.130
  a lipid A disaccharide + ATP = a lipid IVA + ADP + H(+) [RHEA:67840]
  Function: Transfers the gamma-phosphate of ATP to the 4'-position of a tetraacyldisaccharide 1-phosphate intermediate (termed DS-1-P) to form tetraacyldisaccharide 1,4'-bis-phosphate (lipid IVA).
  Evidence for the pathway: by sequence model

Pathway: lipid IV(A) biosynthesis (glycolipid biosynthesis) in Xylella fastidiosa (strain Temecula1 / ATCC 700964).
